# Demerecviridae HNH homing endonuclease
KEGG ortholog K27418

## Functional classification
- KEGG Orthology (KO) > Not Included in Pathway or Brite > Unclassified: genetic information processing > Viral proteins
